MNXR184822: reaction in the MetaNetX namespace

Reaction: N(4)-(alpha-D-Man-(1->2)-alpha-D-Man-(1->3)-[alpha-D-Man-(1->3)-[alpha-D-Man-(1->6)]-alpha-D-Man-(1->2)-alpha-D-Man-(1->6)]-beta-D-Man-(1->4)-beta-D-GlcNAc-(1->4)-beta-D-GlcNAc)-L-Asn residue + beta-D-mannose = N(4)-{alpha-D-Man-(1->2)-alpha-D-Man-(1->2)-alpha-D-Man-(1->3)-[alpha-D-Man-(1->3)-[alpha-D-Man-(1->2)-alpha-D-Man-(1->6)]-alpha-D-Man-(1->6)]-beta-D-Man-(1->4)-beta-D-GlcNAc-(1->4)-beta-D-GlcNAc}-L-Asn residue + H2O
Mass and charge balanced.
Compounds:
- N(4)-(alpha-D-Man-(1->2)-alpha-D-Man-(1->3)-[alpha-D-Man-(1->3)-[alpha-D-Man-(1->6)]-alpha-D-Man-(1->2)-alpha-D-Man-(1->6)]-beta-D-Man-(1->4)-beta-D-GlcNAc-(1->4)-beta-D-GlcNAc)-L-Asn residue (MNXM2839; chebi:60637), C62H102N4O47*2, charge 0, SMILES [*]N[C@@H](CC(=O)N[C@@H]1O[C@H](CO)[C@@H](O[C@@H]2O[C@H](CO)[C@@H](O[C@@H]3O[C@H](CO[C@H]4O[C@H](CO[C@H]5O[C@H](CO)[C@@H](O)[C@H](O)[C@@H]5O[C@H]5O[C@H](CO)[C@@H](O)[C@H](O)[C@@H]5O)[C@@H](O)[C@H](O[C@H]5O[C@H](CO)[C@@H](O)[C@H](O)[C@@H]5O)[C@@H]4O)[C@@H](O)[C@H](O[C@H]4O[C@H](CO)[C@@H](O)[C@H](O)[C@@H]4O[C@H]4O[C@H](CO)[C@@H](O)[C@H](O)[C@@H]4O)[C@@H]3O)[C@H](O)[C@H]2NC(C)=O)[C@H](O)[C@H]1NC(C)=O)C([*])=O
- beta-D-mannose (MNXM731842; chebi:28563), C6H12O6, charge 0, SMILES OC[C@H]1O[C@@H](O)[C@@H](O)[C@@H](O)[C@@H]1O
- N(4)-{alpha-D-Man-(1->2)-alpha-D-Man-(1->2)-alpha-D-Man-(1->3)-[alpha-D-Man-(1->3)-[alpha-D-Man-(1->2)-alpha-D-Man-(1->6)]-alpha-D-Man-(1->6)]-beta-D-Man-(1->4)-beta-D-GlcNAc-(1->4)-beta-D-GlcNAc}-L-Asn residue (MNXM62948; chebi:60628), C68H112N4O52*2, charge 0, SMILES [*]N[C@@H](CC(=O)N[C@@H]1O[C@H](CO)[C@@H](O[C@@H]2O[C@H](CO)[C@@H](O[C@@H]3O[C@H](CO[C@H]4O[C@H](CO[C@H]5O[C@H](CO)[C@@H](O)[C@H](O)[C@@H]5O[C@H]5O[C@H](CO)[C@@H](O)[C@H](O)[C@@H]5O)[C@@H](O)[C@H](O[C@H]5O[C@H](CO)[C@@H](O)[C@H](O)[C@@H]5O)[C@@H]4O)[C@@H](O)[C@H](O[C@H]4O[C@H](CO)[C@@H](O)[C@H](O)[C@@H]4O[C@H]4O[C@H](CO)[C@@H](O)[C@H](O)[C@@H]4O[C@H]4O[C@H](CO)[C@@H](O)[C@H](O)[C@@H]4O)[C@@H]3O)[C@H](O)[C@H]2NC(C)=O)[C@H](O)[C@H]1NC(C)=O)C([*])=O
- H2O (WATER; mnx:WATER), H2O, charge 0, SMILES [H]O[H]

The same reaction in each source database:
- MetaCyc RXN-18926: Man8(GlcNAc)2-[protein] (isomer 8A1,2,3B1,3) + H2O => Man7(GlcNAc)2-protein (isomer 7A1,2,3B1) + beta-D-mannopyranose
- ModelSEED rxn42853: H2O + Man8GlcNAc2-protein-A123B13 = beta-D-Mannose + Man7GlcNAc2-protein-A123B1
